Relations of Homo sapiens FBXO27 in Comparative Toxicogenomics Database, through Pathway Commons

FBXO27 is affected by (+)-catechin [PMID 24763279]; N(alpha)-methyl-L-tryptophan [PMID 31054353]; N-methyl-4-phenylpyridinium [PMID 24810058]; acrylamide [PMID 32763439]; atrazine [PMID 22378314]; benzo[a]pyrene [PMID 27901495, 32234424]; lead(0) [PMID 28903495]; leflunomide [PMID 28988120]; ozone [PMID 35835166]; rotenone [PMID 29955902]; silicon dioxide [PMID 25895662]; sunitinib [PMID 31533062]; valproic acid [PMID 29154799].